Naringenin chalcone + Dimethylallyl diphosphate <=> Desmethylxanthohumol + Diphosphate
KEGG reaction R08003

Equation
Naringenin chalcone + Dimethylallyl diphosphate <=> Desmethylxanthohumol + Diphosphate

Compounds
* Diphosphate (C00013, H4P2O7)
* Dimethylallyl diphosphate (C00235, C5H12O7P2)
* Naringenin chalcone (C06561, C15H12O5)
* Desmethylxanthohumol (C16416, C20H20O5)

Substrate-product pairs
* Naringenin chalcone / Desmethylxanthohumol (RC01869)

Pathways
* Flavonoid biosynthesis (map00941)

Comment
* aromatic prenyltransferase
